One subsystem of Salb-GEM, a genome-scale metabolic model of Streptomyces albus J1074: 1 reaction and 1 gene.
The model file names no subsystems; reactions are grouped by the subsystem or pathway that their identifiers have in BiGG, VMH, KEGG or MetaCyc, so a group may be only a fragment of its pathway.

1. polyphosphate kinase, EC 2.7.4.1
   ATP + Diphosphate => ADP + Inorganic triphosphate  (cytoplasm)
   Genes: XNR_3293
   Note: Included by getModelFromHomology

Subsystem: Respiration